Pathway figure: Identify metabolism-related genes IDO1, ALDH2, NCOA2, SLC7A5, SLC3A2, LDHB, and HPRT1 as potential prognostic markers and correlate with immune infiltrates in head and neck squamous cell carcinoma
Paper: Identify metabolism-related genes IDO1, ALDH2, NCOA2, SLC7A5, SLC3A2, LDHB, and HPRT1 as potential prognostic markers and correlate with immune infiltrates in head and neck squamous cell carcinoma. Ce Li, et al. Front Immunol. 2022;13:955614. PMC9455275, F5
Text mining of the figure suggests these Homo sapiens genes: GER, MYC, PKM, CIT, MAK, GLA, POLI, CYC1

Caption: Analysis of altered gene in HSCC in cancer carbon metabolism pathways.For the cancer carbon metabolism KEGG pathway, genes within the panel were mapped to pathways, and differential expression information was overlaid on protein-based KEGG pathway images.
